Organism: Homo sapiens
Source: CellChatDB, pathway

Members (22):
1. DRD1, DRD2, DRD3, DRD4, DRD5, HTR1A, HTR1B, HTR1D, HTR1E, HTR1F, HTR2A, HTR2B, HTR2C, HTR3A, HTR3B, HTR3C, HTR3D, HTR3E, HTR4, HTR5A, HTR6, HTR7

Category: SerotoninDopamin